Pathway figure: TNFR2/Mb-TNFA signalosome pathway
Paper: Understanding the role of TNFR2 signaling in the tumor microenvironment of breast cancer. Ali Mussa, et al. J Exp Clin Cancer Res. 2024;43(NA). PMC11603874, F4
Automatic matches of the figure's words to Homo sapiens gene names (unchecked): TRAF2, CYLD, PTEN, BMX, PFKFB2, SHARPIN, TRAF6, TAP1, TAP2, NRP1, MUC1, CTNNB1, EGFR, MTOR, MT-CO2, CXCR4, CXCL12, STAT3, IGF1, TNC, MMP9, CCL20, TET1, EBP, RELB

Caption: TNFR2/Mb-TNF-α signalosome pathway. Upon Mb-TNF-α binding to TNFR2, the T2bs-N region recruits TRAF2, which then recruits E3 ligases (cIAP1, cIAP2, RIP, and LUBAC). LUBAC attaches M1-linked ubiquitin chains, stabilizing the signaling complex and enhancing downstream signaling. This leads to the accumulation of TRAFs 1, 3, 5, and 6, which phosphorylate TRAF 3, releasing NIK. NIK stimulates MEKK1, 2, 3, and TAK1, which then phosphorylate, IKKα, IKKβ, IKKε, and KKγ, inducing NF-κB pathways. Inhibitors like Celecoxib, CYLD, and MG-132 can prevent NF-κB activation. In addition, cIAP1 and cIAP2 stimulate BMX and JNK/cJUN, which induce PI3K/Akt, resulting in the activation and phosphorylation of several pathways (ETK/VEGFR2, ERK1/2, IGF1, HER2, mTOR, NF-κB, FOXO3a, and PD-L1). HER2 and ERK1/2 induce positive feedback loop signals, which enhance BC cell metabolism and proliferation via NF-κB, c-MYC, STATs, SAP-1a, AP-1, Elk-1, Cyclin D1, and ER. TNFR2 also stimulates HIF-1α, which in turn activates VEGF and its associated signaling pathways, leading to NF-κB-p65 activation. TNFR2 in its promoter contains binding sites for both STAT3 and c-AMP, the binding of which induces TNFR2 overexpression. Epigenetically, TNFR2 enhances IL-6 overexpression and down-regulates TET1 expression. As a result of TNFR2 activation, multiple proteins will be stimulated (CCL-2, PDL-1, IL-1β, IL-6, IL-8, IL-10, IL-23, M-CSF, MMP-9, COX-2/PGE2, TGF-β, CXCR4/CXCL-12, TNF-α, TNC, IFN-γ, and HIF-1α), leading to drug resistance, altered metabolism, migration, invasion, and the development of EMT. TNFR2, tumor necrosis receptor type 2; Mb-TNF-α, membrane-bound tumor necrosis factor; TRAF, TNF receptor associated factor; T2bs-C, TRAF2-binding site C; T2bs-N, TRAF2-binding site N; cIAP, cellular inhibitor of apoptosis; SHARPIN, shank-associated RH domain-interacting protein; HOIL-1-K63-Ub, heme-oxidized IRP2 ubiquitin ligase 1; HOIP-M1-Ub, HOIL-1-interacting protein; LUBAC, linear ubiquitin chain assembly complex; NIK, activate NF-κB inducing kinase; MEKK, MAP kinase/ERK kinase; TAK1, transforming growth factor-activated kinase 1; TAP, TAK1-binding protein complex; PI3K, phosphoinositide 3-kinases; Akt, protein kinase B/serine-threonine kinase; CYLD, cylindromatosis; PFK-2, phosphofructokinase-2; PFKFB2, 3, 6-phosophofrcto-2-kinase/fructose-2, 6-biphosphatase 3; mTOR, mammalian (or mechanistic) target of rapamycin; EGFR, epidermal growth factor receptor; PTEN, phosphatase and tensin homolog; VEGF, vascular endothelial growth factor; ETK, endothelial/epithelial tyrosine kinase; BMX, marrow x-linked kinase; VEGFR2, vascular endothelial growth factor receptor 2; EMT, epithelial-mesenchymal transition; MMP-9, matrix metalloproteinase-9; FOXO3a, forkhead box O3a; JNK, c-jun N-terminal kinase; ERK, extracellular signal-regulated kinase; MUC-1 and MUC1-C, Mucin; c-MYC, cellular myelocytomatosis; STAT, signal transducer and activator of transcriptions; AP-1, activator protein-1; IL-6, interleukin 6; IL-8, interleukin 8; IL-10, interleukin 10; IL-23, interleukin 23, M-CSF, macrophage colony stimulating factor; TET, ten-eleven translocation; COX-2, cyclooxygenase-2; PGE2, prostaglandin E2; TGF-β, transforming-growth factor β; IFN-γ, interferon gamma; HIF-1α, hypoxia inducible factor 1 alpha; NRP-1, Neuropilin-1; TNC, Tenascin C; ITBG3, integrin 3; FAK, focal adhesion kinase pathway; IKKs, IκB kinases; IGF1, insulin-like growth factor 1; HER2, human epidermal growth factor receptor 2
